# T-box(Val) regulon

Organism: Clostridium kluyveri DSM 555
Source: RegPrecise 3
Regulator type: RNA regulatory element
Size: 1 genes in 1 operons
Method: comparative genomics reconstruction; positions are relative to the first gene's start codon

Regulated operons:
- valS. Element: TGTAATCACTGTGAA... at -268 (score 109.1). Genes: valS (CKL_3219): Valyl-tRNA synthetase (EC 6.1.1.9).

Biological process: Amino acid metabolism
Effector: Val-tRNA
Regulator family: RF00230
Regulog: T-box(Val) - Clostridiaceae
